GCV3 (SGD:S000000042)
Organism: Saccharomyces cerevisiae S288C
Type: Gene Ontology causal activity model

Annotated activities:
- GCV3 acts in one-carbon metabolic process [genetic interaction: PMID 10871621]
- GCV3 acts in protein lipoylation [mutant phenotype: PMID 19570983]
- GCV3 acts in glycine catabolic process [mutant phenotype: PMID 9020168]
Other statements:
- GCV3 (located in mitochondrion) [high throughput direct assay: PMID 14576278]